Regulon: PdhR regulon
Species: Vibrio harveyi ATCC BAA-1116
Database: RegPrecise 3
Biological process: Pyruvate metabolism
Effector: Pyruvate
Regulator family: GntR/Others
Regulator locus tag: VIBHAR_03465
Regulog: PdhR - Vibrionales
Regulator type: Transcription factor
Regulation mode: repressor
Size: 4 genes in 1 operons
Method: comparative genomics reconstruction; positions are relative to the first gene's start codon

Regulated operons:
- pdhR-aceE-aceF-lpdA. Sites: ATTGGTCATACCAAT at -182 (score 6.2); ATTGGTATTACCAAT at -44 (score 6.1). Genes: pdhR (VIBHAR_03465): Transcriptional repressor for pyruvate dehydrogenase complex; aceE (VIBHAR_03464): Pyruvate dehydrogenase E1 component (EC 1.2.4.1); aceF (VIBHAR_03463): Dihydrolipoamide acetyltransferase component of pyruvate dehydrogenase complex (EC 2.3.1.12); lpdA (VIBHAR_03462): Dihydrolipoamide dehydrogenase of pyruvate dehydrogenase complex (EC 1.8.1.4).
